PPP4R4 (protein phosphatase 4, regulatory subunit 4)
Signalling relations curated in SPIKE. Organism: Homo sapiens.

Upstream: CREB1 activates (+) PPP4R4 by transcription regulation. CREB1 TF target genes [Sherman 2010, PMID 20864035]
Interacts with: PPP4C [PMID 14681455]